MNXR158130: reaction in the MetaNetX namespace

Reaction: Heptadecanoic acid + 7 FAD + ATP + 8 CoA + 7 NAD(+) = 7 NADH + 7 acetyl-CoA + 7 FADH2 + diphosphate + propanoyl-CoA + AMP
Not balanced or not checked.

The same reaction in each source database:
- BiGG HEPDECACID: 7 Acetyl-CoA + AMP C10H12N5O7P + 7 Flavin adenine dinucleotide reduced + 7 Nicotinamide adenine dinucleotide - reduced + Propanoyl-CoA + Diphosphate = ATP C10H12N5O13P3 + 8 Coenzyme A + 7 Flavin adenine dinucleotide oxidized + 7 Nicotinamide adenine dinucleotide + Heptadecanoic acid
